Organism: Pseudomonas aeruginosa LESB58
EC: 4.3.2.3

## Function
Catalyzes the catabolism of the allantoin degradation intermediate (S)-ureidoglycolate, generating urea and glyoxylate. Involved in the utilization of allantoin as nitrogen source.

## Reactions catalysed
(S)-Ureidoglycolic acid => Urea + Glyoxylic acid

Enzyme or complex: Ureidoglycolate lyase (allA, UniProt B7UW34)